Gene cluster studied by experiment.
Organism: Bacteroides thetaiotaomicron
Genome: AE015928.1, 5582952-5601271
Loci: BT_4240-BT_4250
Evidence: microarray, qPCR
PMID: 18996345

Genes in order:

BT_4240, 1-1092 (-): conserved hypothetical protein, with a phosphotransferase enzyme family domain
BT_4241, 1122-4433 (-): CAZyme, GH2
BT_4242, 4520-5410 (-): transporter, TC 2.A.115.1.1
BT_4243, 5519-6922 (-): CAZyme, GH109
BT_4244, 7156-9729 (-): CAZyme, CBM32
BT_4245, 9812-11104 (-): CAZyme, CBM32
BT_4246, 11141-13069 (-): SusD homolog
BT_4247, 13088-16441 (-): transporter, TC 1.B.14.6.1
BT_4248, 16492-17145 (-): signal transduction protein, FecR
BT_4249, 17412-17645 (+): conserved hypothetical protein
BT_4250, 17775-18320 (+): transcription factor, HTH_11,DBD-SUPERFAMILY + 0039384

The entry described above is mucin degradation locus of Bacteroides thetaiotaomicron (PUL0382).